PHOSPHO-PHOB (cpd29514) in ModelSEED biochemistry

Formed in:
- PHOB-MONOMER + PHOSPHO-CREC <=> CREC-CPLX + PHOSPHO-PHOB (rxn28062)
- PHOB-MONOMER + PHOSPHO-PHOR <=> PHOR-MONOMER + PHOSPHO-PHOB (rxn28063)